6-carboxytetrahydropterin synthase
Rhea reaction RHEA:27966

Enzyme classification: EC 4.1.2.50, 6-carboxytetrahydropterin synthase
Equation: 7,8-dihydroneopterin 3'-triphosphate + H2O = 6-carboxy-5,6,7,8-tetrahydropterin + triphosphate + acetaldehyde + 2 H(+)
Left side:
- 7,8-dihydroneopterin 3'-triphosphate [7,8-dihydroneopterin 3'-triphosphate(4−)]: CHEBI:58462; formula C9H12N5O13P3, charge -4; SMILES Nc1nc2c(c(=O)[nH]1)N=C([C@H](O)[C@H](O)COP(=O)([O-])OP(=O)([O-])OP(=O)([O-])[O-])CN2
- H2O [water]: CHEBI:15377; formula H2O, charge 0; SMILES O
Right side:
- 6-carboxy-5,6,7,8-tetrahydropterin [5,6,7,8-tetrahydropterin-6-carboxylate]: CHEBI:61032; formula C7H8N5O3, charge -1; SMILES Nc1nc2c(c(=O)[nH]1)NC(C(=O)[O-])CN2
- triphosphate [triphosphate(5−)]: CHEBI:18036; formula O10P3, charge -5; SMILES O=P([O-])([O-])OP(=O)([O-])OP(=O)([O-])[O-]
- acetaldehyde: CHEBI:15343; formula C2H4O, charge 0; SMILES CC=O
- 2 x H(+) [hydron]: CHEBI:15378; formula H, charge 1; SMILES [H+]
Reaction SMILES (left to right): NC1=NC2=C(N=C([C@H](O)[C@H](O)COP(=O)([O-])OP(=O)([O-])OP(=O)([O-])[O-])CN2)C(=O)N1.[H]O[H]>>NC1=NC2=C(NC(C(=O)[O-])CN2)C(=O)N1.O=P([O-])([O-])OP(=O)([O-])OP(=O)([O-])[O-].[H]C(C)=O.[H+].[H+]
Status: approved, chemically balanced.
Gene Ontology function: GO:0070497 6-carboxytetrahydropterin synthase activity
Cross-references: EcoCyc RXN0-5507; MetaCyc RXN0-5507; KEGG R09959

Enzymes curated in Swiss-Prot (21 proteins, 21 organisms):
- Escherichia coli (strain K12): queD, 6-carboxy-5,6,7,8-tetrahydropterin synthase (P65870; physiological direction left-to-right; experimental; PMID:19231875, PMID:24990950)
- Aquifex aeolicus (strain VF5): queD, 6-carboxy-5,6,7,8-tetrahydropterin synthase (O66626; physiological direction left-to-right; by similarity)
- Archaeoglobus fulgidus (strain ATCC 49558 / DSM 4304 / JCM 9628 / NBRC 100126 / VC-16): queD, Putative 6-carboxy-5,6,7,8-tetrahydropterin synthase (O29809; physiological direction left-to-right; by similarity)
- Bacillus subtilis (strain 168): queD, 6-carboxy-5,6,7,8-tetrahydropterin synthase (O31676; physiological direction left-to-right; by similarity)
- Buchnera aphidicola subsp. Schizaphis graminum (strain Sg): queD, 6-carboxy-5,6,7,8-tetrahydropterin synthase (Q8K9D8; physiological direction left-to-right; by similarity)
- Escherichia coli O157:H7: queD, 6-carboxy-5,6,7,8-tetrahydropterin synthase (P65871; physiological direction left-to-right; by similarity)
- Haemophilus influenzae (strain ATCC 51907 / DSM 11121 / KW20 / Rd): queD, 6-carboxy-5,6,7,8-tetrahydropterin synthase (P44123; physiological direction left-to-right; by similarity)
- Halobacterium salinarum (strain ATCC 29341 / DSM 671 / R1): queD, Probable 6-carboxy-5,6,7,8-tetrahydropterin synthase (B0R9W7; physiological direction left-to-right; by similarity)
- Helicobacter pylori (strain ATCC 700392 / 26695) (Campylobacter pylori): queD, 6-carboxy-5,6,7,8-tetrahydropterin synthase (O25587; physiological direction left-to-right; by similarity)
- Helicobacter pylori (strain J99 / ATCC 700824) (Campylobacter pylori J99): queD, 6-carboxy-5,6,7,8-tetrahydropterin synthase (Q9ZKR8; physiological direction left-to-right; by similarity)
- Methanocaldococcus jannaschii (strain ATCC 43067 / DSM 2661 / JAL-1 / JCM 10045 / NBRC 100440) (Methanococcus jannaschii): queD, Putative 6-carboxy-5,6,7,8-tetrahydropterin synthase (Q58668; physiological direction left-to-right; by similarity)
- Methanothermobacter thermautotrophicus (strain ATCC 29096 / DSM 1053 / JCM 10044 / NBRC 100330 / Delta H) (Methanobacterium thermoautotrophicum): queD, Putative 6-carboxy-5,6,7,8-tetrahydropterin synthase (O27296; physiological direction left-to-right; by similarity)
- Pyrococcus abyssi (strain GE5 / Orsay): queD, Putative 6-carboxy-5,6,7,8-tetrahydropterin synthase (Q9UXZ4; physiological direction left-to-right; by similarity)
- Pyrococcus horikoshii (strain ATCC 700860 / DSM 12428 / JCM 9974 / NBRC 100139 / OT-3): queD, Putative 6-carboxy-5,6,7,8-tetrahydropterin synthase (O59602; physiological direction left-to-right; by similarity)
- Rickettsia bellii (strain RML369-C): queD, 6-carboxy-5,6,7,8-tetrahydropterin synthase (Q1RHI6; physiological direction left-to-right; by similarity)
- Rickettsia conorii (strain ATCC VR-613 / Malish 7): queD, 6-carboxy-5,6,7,8-tetrahydropterin synthase (Q92J44; physiological direction left-to-right; by similarity)
- Rickettsia felis (strain ATCC VR-1525 / URRWXCal2) (Rickettsia azadi): queD, 6-carboxy-5,6,7,8-tetrahydropterin synthase (Q4UKI6; physiological direction left-to-right; by similarity)
- Rickettsia prowazekii (strain Madrid E): queD, 6-carboxy-5,6,7,8-tetrahydropterin synthase (Q9ZDY5; physiological direction left-to-right; by similarity)
- Rickettsia typhi (strain ATCC VR-144 / Wilmington): queD, 6-carboxy-5,6,7,8-tetrahydropterin synthase (Q68XI9; physiological direction left-to-right; by similarity)
- Shigella flexneri: queD, 6-carboxy-5,6,7,8-tetrahydropterin synthase (P65872; physiological direction left-to-right; by similarity)
- Synechocystis sp. (strain ATCC 27184 / PCC 6803 / Kazusa): queD, 6-carboxy-5,6,7,8-tetrahydropterin synthase (Q55798; physiological direction left-to-right; by similarity)

Literature: PMID:19231875
